Enzyme: JAK3 (Janus kinase 3)
Organism: Homo sapiens
Source: iPTMnet

Substrates (phosphorylation sites) (6):
- PLD2 (phospholipase D2): Y415 (neXtProt); Y415 (RLIMS-P); Y415 (SIGNOR); PMID 20176813, 21414324
- JAK3 (Janus kinase 3): Y785 (HPRD); Y980 (HPRD); Y981 (HPRD); Y785 (SIGNOR); Y904 (SIGNOR); Y939 (SIGNOR); Y980 (SIGNOR); Y981 (SIGNOR); Y785 (UniProt); Y980 (UniProt); Y981 (UniProt); PMID 15121872, 19901323, 9391116, 18250158, 15831699
- STAT1 (signal transducer and activator of transcription 1): Y701 (neXtProt); PMID 17277783
- SIGLEC10 (sialic acid binding Ig like lectin 10): Y597 (neXtProt); Y667 (neXtProt); Y597 (SIGNOR); Y667 (SIGNOR); Y691 (SIGNOR); PMID 11733002
- JAK1 (Janus kinase 1): Y1034 (HPRD); Y1035 (HPRD); Y1034 (neXtProt); Y1035 (neXtProt); PMID 12559972, 19901323
- STAT5A (signal transducer and activator of transcription 5A): Y694 (neXtProt); Y694 (SIGNOR); PMID 9382798, 18250158, 19088846
